MLN: pathway-derived functional interactions
Reactome functional interaction network. Organism: Homo sapiens.

MLN is acted on by [catalysis, shared input] CYSLTR1, CYSLTR2.
MLN is functionally linked, without direction, to [same complex, shared input] GNA11, GNA14, GNA15, GNAQ, GNB1, GNG2, MLNR.